Caption: (a) A schematic diagram summarizing the current understanding of the DREB2 (left) and the AREB pathway (right). NaCl stress and ABA increase the amount of transcriptionally active DREB2 and AREB via two routes: (i) an enzymatic cascade leading to post-translational modification of the TF proteins (phosphorylation cascade involving PP2C/SnRK2 for AREB, unknown mechanism for DREB2), and (ii) induction of TF gene expression. DREB2 and AREB proteins are subject to ubiquitin-mediated proteolysis mediated by DRIP and KEG, respectively. Currently there is no evidence that DRIP and KEG activities are affected by NaCl and/or ABA. For details see main text. (b) The proposed mathematical model of the DREB2 (TF1) and AREB (TF2) pathways. The same arrowheads defined in (a) are used to describe different types of biological processes. Asterisks (*) denote the post-translationally modified form of the TF protein. Dashed arrows indicate the kinetic processes associated with time delay. Arrows originating from null sets (ø) denote de novo production of proteins, while arrows pointing towards null sets represent degradation of proteins. Model parameters for kinetic rates of the signaling processes are shown next to the corresponding arrows.
Paper: Synergistic Activation of RD29A Via Integration of Salinity Stress and Abscisic Acid in Arabidopsis thaliana. Sang Y. Lee, et al. Plant Cell Physiol. 2016 Oct;57(10):2147-2160. PMC5434669, F2
Pathway figure: A schematic diagram summarizing the current understanding of the DREB2 (left) and the AREB pathway (right)
